LINC00659 (Homo sapiens): relations recorded in Comparative Toxicogenomics Database

LINC00659 is affected by BKM120 [PMID 36139627]; S-(1,2-dichlorovinyl)-L-cysteine [PMID 35811015]; propofol [PMID 35238236]; sodium arsenite [PMID 29301061]; sotorasib [PMID 36139627]; trametinib [PMID 36139627].